dTDP-4-oxo-5-C-methyl-L-rhamnose (cpd08307) in ModelSEED biochemistry

formula C17H24N2O15P2, charge -2, mass 558.0; SMILES Cc1cn([C@H]2C[C@H](O)[C@@H](COP(=O)([O-])OP(=O)([O-])O[C@H]3OC(C)(C)C(=O)[C@@H](O)[C@H]3O)O2)c(=O)[nH]c1=O; InChIKey BZFIQNRMGGOSLJ-XGBCXMNYSA-L

Synonyms: dTDP-4-dehydro-5-methyl-6-deoxy-beta-L-mannose; dTDP-4-dehydro-5-methyl-beta-L-rhamnose; dTDP-4-keto-5-methyl-beta-L-rhamnose; dTDP-4-oxo-6-deoxy-5-C-methyl-L-mannose

KEGG C11460; MetaCyc CPD-15495

Formed in:
- S-Adenosyl-L-methionine + dTDP-4-oxo-L-rhamnose <=> S-Adenosyl-homocysteine + H+ + dTDP-4-oxo-5-C-methyl-L-rhamnose (rxn40252)
Consumed in:
- NADH + H+ + dTDP-4-oxo-5-C-methyl-L-rhamnose <=> NAD + dTDP-5-dimethyl-L-lyxose (rxn40253)